Pathway figure: Autophagy: novel insights into therapeutic target of electroacupuncture against cerebral ischemia/ reperfusion injury
Paper: Autophagy: novel insights into therapeutic target of electroacupuncture against cerebral ischemia/ reperfusion injury. Ya-Guang Huang, et al. Neural Regen Res. 2019 Jun;14(6):954-961. PMC6404501, F2
Automatic matches of the figure's words to Homo sapiens gene names (unchecked): MTOR, RHEB, PDK1

Caption: Modulation of autophagy the signaling pathway by electroacupuncture (EA) for treating cerebral ischemia/reperfusion (CIR) injury.EA activates class-I phosphatidylinositol 3-kinase (PI3K) to promote the generation of phosphatidylinositol (3,4,5)-trisphosphate (PIP3), which can activate protein kinase B (AKT) through phosphorylating AKT at Thr308 and Ser473. AKT subsequently inhibits the tuberous sclerosis 1/2 (TSC1/2) complex, leading to the activation of Ras homolog enriched in brain (Rheb) and mammalian target of rapamycin (mTOR), and finally inhibiting autophagy. PIP2: Phosphatidylinositol (4,5)-bisphosphate.
